Reaction: H(+) (MNXM1) [side 1] + ADP (MNXM40333) [side 1] + L-methionine (MNXM738804) [side 1] + phosphate (MNXM9) [side 1] = ATP (MNXM3) [side 1] + L-methionine (MNXM738804) [side 2] + H2O (WATER) [side 1]
Mass and charge balanced. Transport between compartments.

The same reaction in each source database:
- BiGG: ADP C10H12N5O10P2 [cytosol] + H+ [cytosol] + L-Methionine [cytosol] + Phosphate [cytosol] = ATP C10H12N5O13P3 [cytosol] + H2O H2O [cytosol] + L-Methionine [extracellular]
- BiGG: ADP C10H12N5O10P2 [cytosol] + H+ [cytosol] + L-Methionine [cytosol] + Phosphate [cytosol] = ATP C10H12N5O13P3 [cytosol] + H2O H2O [cytosol] + L-Methionine [periplasm]
- MetaCyc: H2O [inside] + ATP [inside] + L-methionine [outside] => phosphate [inside] + ADP [inside] + L-methionine [inside] + H+ [inside]
- ModelSEED: H2O [inside] + ATP [inside] + L-Methionine [outside] = ADP [inside] + Phosphate [inside] + L-Methionine [inside] + H+ [inside]
- VMH: Water [cytosol] + ATP [cytosol] + L-methionine [extracellular] => h [cytosol] + ADP [cytosol] + hydrogenphosphate [cytosol] + L-methionine [cytosol]
- VMH: Water [cytosol] + ATP [cytosol] + L-methionine [periplasm] => h [cytosol] + ADP [cytosol] + hydrogenphosphate [cytosol] + L-methionine [cytosol]

Names: L-methionine transport via ABC system; L-methionine transport via ABC system (periplasm); nonpolar-amino-acid-transporting ATPase; 3.6.3.22-RXN.ce.metaexp.MET_MET; ATP phosphohydrolase (nonpolar-amino-acid-transporting); L-Methionine ABC transport; L-methioninetransportviaABCsystem; RXN0-4522.cp; transport of l-methionine (primary active atp); rbs_465; ABC-type methionine transporter
EC numbers: 3.6.3.22 (Transferred entry: 7.4.2.2); 7.4.2.11 (ABC-type methionine transporter)
Source identifiers: BiGG METabc, BiGG METabcpp, MetaCyc RXN0-4522, ModelSEED rxn05219, ModelSEED rxn08909, ModelSEED rxn11151, VMH METabc, VMH METabcpp
MetaNetX MNXR101489
